Curated chemical-gene interactions, Comparative Toxicogenomics Database
Organism: Homo sapiens

The compound results in increased phosphorylation of protein:
- FOXO1, MAPK8, MAPK9, PDGFRA, PTK2B, SP1 (PMID 26385185)

The compound results in decreased expression of protein:
- AKT1, CCND1, CDK4, ESR1, TERT (PMID 24211270)

The compound results in increased expression of protein:
- DUSP10 (PMID 29165873)
- HMOX1 (PMID 24211270)
- NFE2L2 (PMID 20807546)

The compound results in increased expression of mRNA:
- DUSP10 (PMID 29165873)
- HMOX1 (PMID 26385185)

The compound affects the expression of protein:
- TP53 (PMID 24211270)

Interactions in context:
- AKT1 protein promotes the reaction [the compound results in increased expression of HMOX1 mRNA] (PMID 26385185)
- AKT1 protein promotes the reaction [the compound results in increased expression of HMOX1 protein] (PMID 26385185)
- AKT1 protein promotes the reaction [the compound results in increased phosphorylation of FOXO1 protein] (PMID 26385185)
- AKT1 protein promotes the reaction [the compound results in increased phosphorylation of SP1 protein] (PMID 26385185)
- the compound inhibits the reaction [TGFB1 protein results in increased expression of COL1A1 mRNA] (PMID 21216973)
- the compound inhibits the reaction [IL1B protein results in increased expression of CXCL8 mRNA] (PMID 27393034)
- the compound inhibits the reaction [IL1B protein results in increased expression of CXCL8 protein] (PMID 27393034)
- the compound inhibits the reaction [macrophage stimulatory lipopeptide 2 results in increased secretion of CXCL8 protein] (PMID 30965051)
- the compound inhibits the reaction [Ethanol results in increased activity of CYP2E1 protein] (PMID 19325051)
- zinc protoporphyrin inhibits the reaction [the compound inhibits the reaction [Ethanol results in increased activity of CYP2E1 protein]] (PMID 19325051)
- the compound inhibits the reaction [cobaltous chloride results in increased expression of EDN1 mRNA] (PMID 27297870, 29165873)
- the compound inhibits the reaction [cobaltous chloride results in increased expression of EDN1 protein] (PMID 29165873)
- the compound inhibits the reaction [cobaltous chloride results in increased secretion of EDN1 protein] (PMID 27297870)
- the compound inhibits the reaction [F2 protein results in increased expression of IL6 mRNA] (PMID 26385185)
- the compound inhibits the reaction [F2 protein results in increased expression of NPPA protein] (PMID 26385185)
- the compound inhibits the reaction [F2 protein results in increased expression of NPPB protein] (PMID 26385185)
- the compound inhibits the reaction [F2 protein results in increased expression of PTGS2 mRNA] (PMID 26385185)
- the compound inhibits the reaction [F2 protein results in increased expression of PTGS2 protein] (PMID 26385185)
- the compound inhibits the reaction [F2 protein results in increased phosphorylation of PDGFRA protein] (PMID 26385185)
- the compound inhibits the reaction [F2 protein results in increased phosphorylation of PTK2B protein] (PMID 26385185)
- the compound inhibits the reaction [F2 protein results in increased secretion of Dinoprostone] (PMID 26385185)
- zinc protoporphyrin inhibits the reaction [the compound inhibits the reaction [F2 protein results in increased expression of PTGS2 protein]] (PMID 26385185)
- zinc protoporphyrin inhibits the reaction [the compound inhibits the reaction [F2 protein results in increased secretion of Dinoprostone]] (PMID 26385185)
- the compound inhibits the reaction [IL1B protein results in increased phosphorylation of FOS protein] (PMID 27393034)
- 2-(4-morpholinyl)-8-phenyl-4H-1-benzopyran-4-one inhibits the reaction [the compound results in increased phosphorylation of FOXO1 protein] (PMID 26385185)
- 6,7-dimethoxy-3-phenylquinoxaline inhibits the reaction [the compound results in increased phosphorylation of FOXO1 protein] (PMID 26385185)
- FOXO1 protein promotes the reaction [the compound results in increased expression of HMOX1 protein] (PMID 26385185)
- Protein Kinase Inhibitors inhibits the reaction [the compound results in increased phosphorylation of FOXO1 protein] (PMID 26385185)
- pyrazolanthrone inhibits the reaction [the compound results in increased phosphorylation of FOXO1 protein] (PMID 26385185)
- the compound inhibits the reaction [cobaltous chloride results in increased expression of HIF1A mRNA] (PMID 27297870, 29165873)
- the compound inhibits the reaction [cobaltous chloride results in increased expression of HIF1A protein] (PMID 27297870, 29165873)
- 1-((1-O-octadecyl-2-O-methylglycero)phospho)-3-deoxy-myo-inositol inhibits the reaction [the compound results in increased expression of HMOX1 protein] (PMID 26385185)
- 2-(4-morpholinyl)-8-phenyl-4H-1-benzopyran-4-one inhibits the reaction [the compound results in increased expression of HMOX1 mRNA] (PMID 26385185)
- 2-(4-morpholinyl)-8-phenyl-4H-1-benzopyran-4-one inhibits the reaction [the compound results in increased expression of HMOX1 protein] (PMID 26385185)
- 5-amino-7-(cyclohexylamino)-1-ethyl-6-fluoro-4-oxo-1,4-dihydroquinoline-3-carboxylic acid inhibits the reaction [the compound results in increased expression of HMOX1 mRNA] (PMID 26385185)
- 5-amino-7-(cyclohexylamino)-1-ethyl-6-fluoro-4-oxo-1,4-dihydroquinoline-3-carboxylic acid inhibits the reaction [the compound results in increased expression of HMOX1 protein] (PMID 26385185)
- 6,7-dimethoxy-3-phenylquinoxaline inhibits the reaction [the compound results in increased expression of HMOX1 protein] (PMID 26385185)
- Cycloheximide inhibits the reaction [the compound results in increased expression of HMOX1 protein] (PMID 26385185)
- Dactinomycin inhibits the reaction [the compound results in increased expression of HMOX1 mRNA] (PMID 26385185)
- Dactinomycin inhibits the reaction [the compound results in increased expression of HMOX1 protein] (PMID 26385185)
- MAPK8 protein promotes the reaction [the compound results in increased expression of HMOX1 protein] (PMID 26385185)
- mithramycin A inhibits the reaction [the compound results in increased expression of HMOX1 mRNA] (PMID 26385185)
- mithramycin A inhibits the reaction [the compound results in increased expression of HMOX1 protein] (PMID 26385185)
- PIK3CA protein promotes the reaction [the compound results in increased expression of HMOX1 mRNA] (PMID 26385185)
- PIK3CA protein promotes the reaction [the compound results in increased expression of HMOX1 protein] (PMID 26385185)
- Protein Kinase Inhibitors inhibits the reaction [the compound results in increased expression of HMOX1 mRNA] (PMID 26385185)
- Protein Kinase Inhibitors inhibits the reaction [the compound results in increased expression of HMOX1 protein] (PMID 26385185)
- PTK2B protein promotes the reaction [the compound results in increased expression of HMOX1 mRNA] (PMID 26385185)
- PTK2B protein promotes the reaction [the compound results in increased expression of HMOX1 protein] (PMID 26385185)
- pyrazolanthrone inhibits the reaction [the compound results in increased expression of HMOX1 mRNA] (PMID 26385185)
- pyrazolanthrone inhibits the reaction [the compound results in increased expression of HMOX1 protein] (PMID 26385185)
- SB 203580 inhibits the reaction [the compound results in increased expression of HMOX1 protein] (PMID 24211270, 26385185)
- SP1 protein promotes the reaction [the compound results in increased expression of HMOX1 protein] (PMID 26385185)
- the compound analog inhibits the reaction [the compound results in increased expression of HMOX1 protein] (PMID 26385185)
- the compound promotes the reaction [Ritonavir results in increased expression of HMOX1 protein] (PMID 26968795)
- the compound inhibits the reaction [IL1B protein results in increased abundance of Reactive Oxygen Species] (PMID 27393034)
- the compound inhibits the reaction [IL1B protein results in increased phosphorylation of JUN protein] (PMID 27393034)
- the compound inhibits the reaction [IL1B protein results in increased phosphorylation of MAPK1 protein] (PMID 27393034)
- the compound inhibits the reaction [IL1B protein results in increased phosphorylation of MAPK3 protein] (PMID 27393034)
- the compound inhibits the reaction [macrophage stimulatory lipopeptide 2 results in increased secretion of IL1B protein] (PMID 30965051)
- 1-((1-O-octadecyl-2-O-methylglycero)phospho)-3-deoxy-myo-inositol inhibits the reaction [the compound results in increased phosphorylation of MAPK8 protein] (PMID 26385185)
- 2-(4-morpholinyl)-8-phenyl-4H-1-benzopyran-4-one inhibits the reaction [the compound results in increased phosphorylation of MAPK8 protein] (PMID 26385185)
- 6,7-dimethoxy-3-phenylquinoxaline inhibits the reaction [the compound results in increased phosphorylation of MAPK8 protein] (PMID 26385185)
- Protein Kinase Inhibitors inhibits the reaction [the compound results in increased phosphorylation of MAPK8 protein] (PMID 26385185)
- pyrazolanthrone inhibits the reaction [the compound results in increased phosphorylation of MAPK8 protein] (PMID 26385185)
- 1-((1-O-octadecyl-2-O-methylglycero)phospho)-3-deoxy-myo-inositol inhibits the reaction [the compound results in increased phosphorylation of MAPK9 protein] (PMID 26385185)
- 2-(4-morpholinyl)-8-phenyl-4H-1-benzopyran-4-one inhibits the reaction [the compound results in increased phosphorylation of MAPK9 protein] (PMID 26385185)
- 6,7-dimethoxy-3-phenylquinoxaline inhibits the reaction [the compound results in increased phosphorylation of MAPK9 protein] (PMID 26385185)
- Protein Kinase Inhibitors inhibits the reaction [the compound results in increased phosphorylation of MAPK9 protein] (PMID 26385185)
- pyrazolanthrone inhibits the reaction [the compound results in increased phosphorylation of MAPK9 protein] (PMID 26385185)
- 6,7-dimethoxy-3-phenylquinoxaline inhibits the reaction [the compound results in increased phosphorylation of PDGFRA protein] (PMID 26385185)
- Protein Kinase Inhibitors inhibits the reaction [the compound results in increased phosphorylation of PDGFRA protein] (PMID 26385185)
- the compound promotes the reaction [PDGFRA protein binds to PTK2B protein] (PMID 26385185)
- the compound inhibits the reaction [TNF protein results in increased phosphorylation of RELA protein] (PMID 39431643)
- 2-(4-morpholinyl)-8-phenyl-4H-1-benzopyran-4-one inhibits the reaction [the compound results in increased phosphorylation of SP1 protein] (PMID 26385185)
- 6,7-dimethoxy-3-phenylquinoxaline inhibits the reaction [the compound results in increased phosphorylation of SP1 protein] (PMID 26385185)
- Protein Kinase Inhibitors inhibits the reaction [the compound results in increased phosphorylation of SP1 protein] (PMID 26385185)
- pyrazolanthrone inhibits the reaction [the compound results in increased phosphorylation of SP1 protein] (PMID 26385185)
- the compound inhibits the reaction [macrophage stimulatory lipopeptide 2 results in increased secretion of TNF protein] (PMID 30965051)
- the compound inhibits the reaction [TNF protein results in increased expression of VCAM1 mRNA] (PMID 39431643)
- the compound inhibits the reaction [TNF protein results in increased expression of VCAM1 protein] (PMID 39431643)

Effects on cell and tissue processes:
- 2-(4-morpholinyl)-8-phenyl-4H-1-benzopyran-4-one inhibits the reaction [the compound results in increased activation of protein kinase B activity], in Myocytes, Cardiac, Cells, Cultured (PMID 26385185)
- 6,7-dimethoxy-3-phenylquinoxaline inhibits the reaction [the compound results in increased activation of protein kinase B activity], in Myocytes, Cardiac, Cells, Cultured (PMID 26385185)
- Protein Kinase Inhibitors inhibits the reaction [the compound results in increased activation of protein kinase B activity], in Myocytes, Cardiac, Cells, Cultured (PMID 26385185)
- the compound inhibits the reaction [F2 protein results in increased activation of protein kinase B activity], in Myocytes, Cardiac, Cells, Cultured (PMID 26385185)
- the compound results in increased activation of protein kinase B activity, in Myocytes, Cardiac, Cells, Cultured (PMID 26385185)
- benzyloxycarbonylleucyl-leucyl-leucine aldehyde inhibits the reaction [[the compound results in decreased cell population proliferation] which results in increased degradation of TP53 protein mutant form], in Breast, Cell Line, Tumor (PMID 24211270)
- the compound results in decreased cell population proliferation, in MCF-7 Cells (PMID 24211270)
- the compound results in decreased cell population proliferation, in Breast, Cell Line, Tumor (PMID 24211270)
- [the compound results in decreased cell population proliferation] which results in decreased expression of and results in increased ubiquitination of TP53 protein mutant form, in Breast, Cell Line, Tumor (PMID 24211270)
- [the compound results in decreased cell population proliferation] which results in increased degradation of TP53 protein mutant form, in Breast, Cell Line, Tumor (PMID 24211270)
- [the compound results in decreased cell population proliferation] which results in increased expression of TP53 protein, in MCF-7 Cells (PMID 24211270)
- the compound inhibits the reaction [TGFB1 protein results in increased collagen biosynthetic process], in Lung, Fibroblasts (PMID 21216973)
- the compound inhibits the reaction [Ethanol results in decreased glutathione biosynthetic process], in Hepatocytes, Cells, Cultured (PMID 19325051)
- the compound inhibits the reaction [Ethanol results in increased lipid catabolic process], in Hepatocytes, Cells, Cultured (PMID 19325051)
- the compound inhibits the reaction [IL1B protein results in increased positive regulation of endothelial cell proliferation], in Endothelial Cells, Cell Line (PMID 27393034)
- the compound inhibits the reaction [IL1B protein results in increased positive regulation of NF-kappaB transcription factor activity], in Stomach, Cell Line, Tumor (PMID 27393034)
- 1-((1-O-octadecyl-2-O-methylglycero)phospho)-3-deoxy-myo-inositol inhibits the reaction [the compound results in increased positive regulation of p38MAPK cascade], in Myocytes, Cardiac, Cells, Cultured (PMID 26385185)
- 2-(4-morpholinyl)-8-phenyl-4H-1-benzopyran-4-one inhibits the reaction [the compound results in increased positive regulation of p38MAPK cascade], in Myocytes, Cardiac, Cells, Cultured (PMID 26385185)
- 6,7-dimethoxy-3-phenylquinoxaline inhibits the reaction [the compound results in increased positive regulation of p38MAPK cascade], in Myocytes, Cardiac, Cells, Cultured (PMID 26385185)
- Protein Kinase Inhibitors inhibits the reaction [the compound results in increased positive regulation of p38MAPK cascade], in Myocytes, Cardiac, Cells, Cultured (PMID 26385185)
- pyrazolanthrone inhibits the reaction [the compound results in increased positive regulation of p38MAPK cascade], in Myocytes, Cardiac, Cells, Cultured (PMID 26385185)
- the compound inhibits the reaction [cobaltous chloride results in increased positive regulation of p38MAPK cascade], in Hybrid Cells, Endothelial Cells, Cell Line (PMID 29165873)
- the compound results in increased positive regulation of p38MAPK cascade, in Myocytes, Cardiac, Cells, Cultured (PMID 26385185)
- the compound inhibits the reaction [cobaltous chloride results in increased reactive oxygen species biosynthetic process], in Human Umbilical Vein Endothelial Cells (PMID 27297870)

Compound: tricarbonyldichlororuthenium (II) dimer (MeSH C447082)
